Arsenates
Bos taurus, Comparative Toxicogenomics Database, MeSH D001149

Effects on cell and tissue processes:
- Arsenates results in decreased phosphate ion transmembrane transport, in Cartilage, Articular, Chondrocytes, Cells, Cultured (PMID 17595520)
